References for The Artificial Cyanostilbine Chloride Carrier (ACCC) Family (TC 2.B.151)
============================================================

Singh, A., L. Halgreen, P.R. Panda, A. Torres-Huerta, N. Tumanov, J. Wouters, and H. Valkenier. (2025). Cyanostilbenes as Selective Chloride Carriers Relying on CH-anion Interactions. Chemistry e02050. [Epub: Ahead of Print]